Type: protein
Organism: Homo sapiens

Targets:
- [this protein] up-regulates [this protein]. PMID 16386358
- [this protein] up-regulates the activity of T-lymphocyte_diff (phenotype) (indirect). PMID 22267605
- [this protein] down-regulates Adipogenesis (phenotype) (indirect). PMID 11021798
- [this protein] down-regulates TBX21 (indirect). PMID 16386358
- [this protein] down-regulates CEBPA by binding. PMID 17139329
- [this protein] down-regulates CEBPB by binding. PMID 15632071
- [this protein] increases the expression of CD8A by transcriptional regulation (indirect). PMID 8413295
- [this protein] increases the expression of ERG by transcriptional regulation (indirect). PMID 21536859
- [this protein] increases the expression of GLS2 by transcriptional regulation. PMID 31577957
- [this protein] increases the expression of IL4 by transcriptional regulation (indirect). PMID 12876556
- [this protein] represses the expression of FOXC2 by transcriptional regulation (indirect). PMID 22120723
- [this protein] down-regulates PPARG by transcriptional regulation (indirect). PMID 15632071
- [this protein] represses the expression of PPARG by transcriptional regulation (indirect). PMID 15632071

Regulator: GATA3
Identifier: P23771
Protein name: Trans-acting T-cell-specific transcription factor GATA-3